2-Naphtylmethylsuccinic acid
KEGG compound C14115
Also called: Naphthyl-2-methyl-succinic acid

## Properties
  Formula: C15H14O4
  Exact mass: 258.0892
  Mol weight: 258.27

## Reactions
  2-Methylnaphthalene + Fumarate <=> 2-Naphtylmethylsuccinic acid (R06903, EC 4.1.99.-)
  2-Naphtylmethylsuccinic acid + Succinyl-CoA <=> Naphthyl-2-methyl-succinyl-CoA + Succinate (R06904, EC 2.8.3.-)

## Pathways
  Naphthalene degradation (map00626)
  Microbial metabolism in diverse environments (map01120)
  Degradation of aromatic compounds (map01220)

## Cross-references
  CAS: 350044-88-1
  PubChem: 854351
  NIKKAJI: J1.713.275J
